COG4 (component of oligomeric golgi complex 4)
Signalling relations curated in SPIKE. Organism: Homo sapiens.

Interacts with: COG5 (Y2H) [PMID 17145710]; COG1 (Y2H) [PMID 17145710]; APC (Y2H) [PMID 20936779]; COG7 (IP) [PMID 16189514]; COG2 (IP) [PMID 16189514]